Type: synthetic organic

Targets:
TRPM4 [TRPM4] (channel blocker, antagonist; pIC50 5.7; human; PMID 29579323)
TRPM4 [TRPM4] (gating inhibitor; pIC50 5.8; human; PMID 29579323)

Ligand: CBA